Compound: trans,octacis-Decaprenylphospho-beta-D-erythro-pentofuranosid-2-ulose
KEGG compound C20369

[Properties]
* Formula: C55H89O8P
* Exact mass: 908.6295
* Mol weight: 909.26

[Reactions]
* trans,octacis-Decaprenylphospho-beta-D-ribofuranose + FAD <=> trans,octacis-Decaprenylphospho-beta-D-erythro-pentofuranosid-2-ulose + FADH2 (R10112, EC 1.1.98.3)
* trans,octacis-Decaprenylphospho-beta-D-arabinofuranose + NAD+ <=> trans,octacis-Decaprenylphospho-beta-D-erythro-pentofuranosid-2-ulose + NADH + H+ (R10113, EC 1.1.1.333)

[Classification]
* Lipids > PR  Prenol lipids > PR03 Polyprenols > PR0302 Bactoprenol monophosphates

[Cross-references]
* PubChem: 163312107
